MNXR115951: glycogen phosphorylase

Reaction: alpha-maltotetraose + alpha-D-glucose 1-phosphate = a glycogen + phosphate
Not balanced or not checked.
Compounds:
- alpha-maltotetraose (MNXM1104617; chebi:61988), C24H42O21, charge 0, SMILES OC[C@H]1O[C@H](O[C@H]2[C@H](O)[C@@H](O)[C@@H](O[C@H]3[C@H](O)[C@@H](O)[C@@H](O[C@H]4[C@H](O)[C@@H](O)[C@@H](O)O[C@@H]4CO)O[C@@H]3CO)O[C@@H]2CO)[C@H](O)[C@@H](O)[C@@H]1O
- alpha-D-glucose 1-phosphate (MNXM1364214; chebi:58601), C6H11O9P, charge -2, SMILES O=P([O-])([O-])O[C@H]1O[C@H](CO)[C@@H](O)[C@H](O)[C@H]1O
- a glycogen (MNXM738128; metacycM:Glycogens), C204H340O171*2, charge 0, SMILES [*]O[C@H]1O[C@H](CO)[C@@H](O[C@H]2O[C@H](CO[C@H]3O[C@H](CO)[C@@H](O[C@H]4O[C@H](CO)[C@@H](O[C@H]5O[C@H](CO)[C@@H](O[C@H]6O[C@H](CO)[C@@H](O[C@H]7O[C@H](CO)[C@@H](O[C@H]8O[C@H](CO)[C@@H](O[C@H]9O[C@H](CO)[C@@H](O[C@H]%10O[C@H](CO)[C@@H](O)[C@H](O)[C@H]%10O)[C@H](O)[C@H]9O)[C@H](O)[C@H]8O)[C@H](O)[C@H]7O)[C@H](O)[C@H]6O)[C@H](O)[C@H]5O)[C@H](O)[C@H]4O)[C@H](O)[C@H]3O)[C@@H](O[C@H]3O[C@H](CO)[C@@H](O[C@H]4O[C@H](CO)[C@@H](O[C@H]5O[C@H](CO)[C@@H](O[C@H]6O[C@H](CO)[C@@H](O[C@H]7O[C@H](CO)[C@@H](O[C@H]8O[C@H](CO)[C@@H](O[C@H]9O[C@H](CO[C@H]%10O[C@H](CO)[C@@H](O[C@H]%11O[C@H](CO)[C@@H](O[C@H]%12O[C@H](CO)[C@@H](O[C@H]%13O[C@H](CO[C@H]%14O[C@H](CO)[C@@H](O[C@H]%15O[C@H](CO)[C@@H](O[C@H]%16O[C@H](CO)[C@@H](O[C@H]%17O[C@H](CO)[C@@H](O[C@H]%18O[C@H](CO)[C@@H](O[C@H]%19O[C@H](CO)[C@@H](O[C@H]%20O[C@H](CO)[C@@H](O[C@H]%21O[C@H](CO)[C@@H](O)[C@H](O)[C@H]%21O)[C@H](O)[C@H]%20O)[C@H](O)[C@H]%19O)[C@H](O)[C@H]%18O)[C@H](O)[C@H]%17O)[C@H](O)[C@H]%16O)[C@H](O)[C@H]%15O)[C@H](O)[C@H]%14O)[C@@H](O[C@H]%14O[C@H](CO)[C@@H](O[C@H]%15O[C@H](CO)[C@@H](O[C@H]%16O[C@H](CO)[C@@H](O[C@H]%17O[C@H](CO)[C@@H](O)[C@H](O)[C@H]%17O)[C@H](O)[C@H]%16O)[C@H](O)[C@H]%15O)[C@H](O)[C@H]%14O)[C@H](O)[C@H]%13O)[C@H](O)[C@H]%12O)[C@H](O)[C@H]%11O)[C@H](O)[C@H]%10O)[C@@H](O[C@H]%10O[C@H](CO)[C@@H](O[*])[C@H](O)[C@H]%10O)[C@H](O)[C@H]9O)[C@H](O)[C@H]8O)[C@H](O)[C@H]7O)[C@H](O)[C@H]6O)[C@H](O)[C@H]5O)[C@H](O)[C@H]4O)[C@H](O)[C@H]3O)[C@H](O)[C@H]2O)[C@H](O)[C@H]1O
- phosphate (MNXM9; chebi:43474), HO4P, charge -2, SMILES [H]OP(=O)([O-])[O-]
EC numbers: 2.4.1.1 (glycogen phosphorylase)

The same reaction in each source database:
- MetaCyc GLYMALTOPHOSPHORYL-RXN: a glycogen + phosphate => maltotetraose + alpha-D-glucopyranose 1-phosphate
- ModelSEED rxn19869 (glycogen phosphorylase; GLYMALTOPHOSPHORYL-RXN.c): Phosphate + Glycogens = Glucose-1-phosphate + Maltotetraose
- ModelSEED rxn27913 (glycogen phosphorylase; GLYMALTOPHOSPHORYL-RXN.d): Phosphate + Glycogens = Glucose-1-phosphate + Maltotetraose
